Proposed potential working model of irisin modulation of UCP2 in renal proximal tubular epithelial cells
Irisin Pretreatment Protects Kidneys against Acute Kidney Injury Induced by Ischemia/Reperfusion via Upregulating the Expression of Uncoupling Protein 2. Rui Zhang, et al. Biomed Res Int. 2020;2020:6537371. PMC7479469, Figure 7

Proposed potential working model of irisin modulation of UCP2 in renal proximal tubular epithelial cells. Irisin activated the AMPK signaling pathway and upregulated the expression of UCP2, which ameliorated I/R-induced renal injury.

Candidate Homo sapiens genes, from OCR of the figure and alias matching: UCP2, PRKAG2, PRKAA1, PRKAA2, PRKAB1, PRKAB2, PRKAG1, PRKAG3
